Pathway: molybdopterin biosynthesis
Organism: Bordetella pertussis (strain Tohama I / ATCC BAA-589 / NCTC 13251)

Class: Cofactor biosynthesis

Member: Cyclic pyranopterin monophosphate synthase, gene moaC (BP2711), UniProt Q7VVF8, EC 4.6.1.17
  (8S)-3',8-cyclo-7,8-dihydroguanosine 5'-triphosphate = cyclic pyranopterin phosphate + diphosphate [RHEA:49580]
  Evidence for the pathway: by sequence model
